Target: sphingosine-1-phosphate lyase 1
Class: enzyme
Family: Sphingosine 1-phosphate lyase
Genes: human SGPL1; mouse Sgpl1; rat Sgpl1

Ligands:
LX2931 (inhibitor, inhibition; pIC50 4.0; human; PMID 24809814)
compound 31 [PMID: 24809814] (inhibitor, inhibition; pIC50 6.7; human; PMID 24809814, 23499842, 27519818, 25630683)